One subsystem of Yilmaz2016 - Genome scale metabolic model - Caenorhabditis elegans (iCEL1273) (BioModels MODEL1604210000), a genome-scale metabolic model of Caenorhabditis elegans: 8 reactions and 98 genes.

1. NADH:ubiquinone oxidoreductase
   Ubiquinone [mitochondria] + NADH [mitochondria] + 5 H+ [mitochondria] -> Ubiquinol [mitochondria] + NAD+ [mitochondria] + 4 H+ [cytosol]
   Genes: (nduo-1 and ND2 and ND3 and ND4 and ND5 and ND6 and ndfl-4) and (nduv-2 and (gas-1 or nduf-2.2) and nuo-2 and nuo-1 and nuo-5 and nduf-7 and ndus-8 and lpd-5 and nduf-5 and nduf-6) and (ndua-1 and ndua-2 and ndua-5 and nuo-3 and ndua-7 and ndua-8 and nduf-9 and nuo-4 and (ndab-2 or ndab-1) and ndua-13) and (ndub-2 and ndub-3 and nuo-6 and ndub-5 and ndub-6 and ndub-7 and ndub-8 and C16A3.5 and ndub-10 and nduc-2 and ndub-11)

2. ATP phosphohydrolase
   ADP [mitochondria] + 4 H+ [cytosol] + Phosphate [mitochondria] -> ATP [mitochondria] + 3 H+ [mitochondria] + H2O [mitochondria]
   Genes: ((atp-1 or T26E3.7) and atp-2 and Y69A2AR.18 and F58F12.1 and (hpo-18 or R05D3.6 or ZC262.5) and atp-3 and atp-6 and (asb-2 or asb-1) and Y82E9BR.3 and atp-5 and R04F11.2 and R53.4 and (asg-2 or asg-1)) and (vha-13 and (vha-12 or spe-5) and vha-11 and vha-14 and vha-8 and vha-9 and vha-10 and (vha-18 or vha-15) and (vha-7 or vha-5 or vha-6 or unc-32) and (vha-2 or vha-1 or vha-4 or vha-3) and vha-17 and vha-19)

3. ATP phosphohydrolase
   ADP [mitochondria] + 3 H+ [cytosol] + Phosphate [mitochondria] -> ATP [mitochondria] + 2 H+ [mitochondria] + H2O [mitochondria]
   Genes: ((atp-1 or T26E3.7) and atp-2 and Y69A2AR.18 and F58F12.1 and (hpo-18 or R05D3.6 or ZC262.5) and atp-3 and atp-6 and (asb-2 or asb-1) and Y82E9BR.3 and atp-5 and R04F11.2 and R53.4 and (asg-2 or asg-1)) and (vha-13 and (vha-12 or spe-5) and vha-11 and vha-14 and vha-8 and vha-9 and vha-10 and (vha-18 or vha-15) and (vha-7 or vha-5 or vha-6 or unc-32) and (vha-2 or vha-1 or vha-4 or vha-3) and vha-17 and vha-19) Closed in the default model.

4. NADH:ubiquinone oxidoreductase
   Ubiquinone [mitochondria] + NADH [mitochondria] + H+ [cytosol] -> Ubiquinol [mitochondria] + NAD+ [mitochondria]
   Genes: (nduo-1 and ND2 and ND3 and ND4 and ND5 and ND6 and ndfl-4) and (nduv-2 and (gas-1 or nduf-2.2) and nuo-2 and nuo-1 and nuo-5 and nduf-7 and ndus-8 and lpd-5 and nduf-5 and nduf-6) and (ndua-1 and ndua-2 and ndua-5 and nuo-3 and ndua-7 and ndua-8 and nduf-9 and nuo-4 and (ndab-2 or ndab-1) and ndua-13) and (ndub-2 and ndub-3 and nuo-6 and ndub-5 and ndub-6 and ndub-7 and ndub-8 and C16A3.5 and ndub-10 and nduc-2 and ndub-11)

5. NADH:ubiquinone oxidoreductase
   Ubiquinone + NADH + H+ -> Ubiquinol + NAD+  (mitochondria)
   Genes: (nduo-1 and ND2 and ND3 and ND4 and ND5 and ND6 and ndfl-4) and (nduv-2 and (gas-1 or nduf-2.2) and nuo-2 and nuo-1 and nuo-5 and nduf-7 and ndus-8 and lpd-5 and nduf-5 and nduf-6) and (ndua-1 and ndua-2 and ndua-5 and nuo-3 and ndua-7 and ndua-8 and nduf-9 and nuo-4 and (ndab-2 or ndab-1) and ndua-13) and (ndub-2 and ndub-3 and nuo-6 and ndub-5 and ndub-6 and ndub-7 and ndub-8 and C16A3.5 and ndub-10 and nduc-2 and ndub-11)

6. NADH:rhodoquinone oxidoreductase
   Rhodoquinone-9 [mitochondria] + NADH [mitochondria] + 5 H+ [mitochondria] -> Rhodoquinonol-9 [mitochondria] + NAD+ [mitochondria] + 4 H+ [cytosol]
   Genes: (nduo-1 and ND2 and ND3 and ND4 and ND5 and ND6 and ndfl-4) and (nduv-2 and (gas-1 or nduf-2.2) and nuo-2 and nuo-1 and nuo-5 and nduf-7 and ndus-8 and lpd-5 and nduf-5 and nduf-6) and (ndua-1 and ndua-2 and ndua-5 and nuo-3 and ndua-7 and ndua-8 and nduf-9 and nuo-4 and (ndab-2 or ndab-1) and ndua-13) and (ndub-2 and ndub-3 and nuo-6 and ndub-5 and ndub-6 and ndub-7 and ndub-8 and C16A3.5 and ndub-10 and nduc-2 and ndub-11)

7. Ubiquinol:ferricytochrome-c oxidoreductase
   2 Ferricytochrome c [mitochondria] + 2 H+ [mitochondria] + Ubiquinol [mitochondria] <-> 2 Ferrocytochrome C [mitochondria] + 4 H+ [cytosol] + Ubiquinone [mitochondria]
   Genes: isp-1 and CYTB and cyc-1 and (ucr-2.3 or ucr-2.1 or ucr-2.2) and T27E9.2 and T02H6.11 and (F45H10.2 or R07E4.3) and ucr-11

8. Ferrocytochrome-c:oxygen oxidoreductase
   4 Ferrocytochrome C [mitochondria] + 8 H+ [mitochondria] + O2 [mitochondria] -> 4 Ferricytochrome c [mitochondria] + 4 H+ [cytosol] + 2 H2O [mitochondria]
   Genes: (ctc-1 and ctc-2 and ctc-3) and cox-5B and cox-5A and cox-6A and cox-6B and cox-6C and cox-7C

Genes: nduo-1, ND2, ND3, ND4, ND5, ND6, ndfl-4, nduv-2, gas-1, nduf-2.2, nuo-2, nuo-1, nuo-5, nduf-7, ndus-8, lpd-5, nduf-5, nduf-6, ndua-1, ndua-2, ndua-5, nuo-3, ndua-7, ndua-8, nduf-9, nuo-4, ndab-2, ndab-1, ndua-13, ndub-2, ndub-3, nuo-6, ndub-5, ndub-6, ndub-7, ndub-8, C16A3.5, ndub-10, nduc-2, ndub-11, isp-1, CYTB, cyc-1, ucr-2.3, ucr-2.1, ucr-2.2, T27E9.2, T02H6.11, F45H10.2, R07E4.3, ucr-11, ctc-1, ctc-2, ctc-3, cox-5B, cox-5A, cox-6A, cox-6B, cox-6C, cox-7C, atp-1, T26E3.7, atp-2, Y69A2AR.18, F58F12.1, hpo-18, R05D3.6, ZC262.5, atp-3, atp-6, asb-2, asb-1, Y82E9BR.3, atp-5, R04F11.2, R53.4, asg-2, asg-1, vha-13, vha-12, spe-5, vha-11, vha-14, vha-8, vha-9, vha-10, vha-18, vha-15, vha-7, vha-5, vha-6, unc-32, vha-2, vha-1, vha-4, vha-3, vha-17, vha-19

Subsystem: Oxidative phosphorylation